New pathway collage diagram combines multiple pathway diagrams for a selected set of pathways
The MetaCyc database of metabolic pathways and enzymes and the BioCyc collection of pathway/genome databases. Ron Caspi, et al. Nucleic Acids Res. 2016 Jan 4;44(Database issue):D471-D480. PMC4702838, F4

The new pathway collage diagram combines multiple pathway diagrams for a selected set of pathways. Users can edit pathway collages within their web browser, such as by adding additional pathways; zooming in or out; manually moving pathways or metabolite nodes; showing or hiding connections; highlighting objects of interest; and displaying omics data (transcriptomics data are shown in this image).
